Pathway figure: Proposed pathway for the mechanism of shear stress-induced NO
Paper: Shear stress-induced NO production is dependent on ATP autocrine signaling and capacitative calcium entry. Allison M. Andrews, et al. Cell Mol Bioeng. 2014 Dec 1;7(4):510-520. PMC4224574, F11
Text mining of the figure suggests these Homo sapiens genes: PRKCQ, PRKCD, PRKCZ, PRKCH, PRKCB, PRKCA, PRKCG, PRKCI, PRKD3, PRKCE

Caption: Proposed pathway for the mechanism of shear stress-induced NO. Flow causes the release of ATP in nM-μM levels, which activate purnergic receptors causing the release of IP3 and DAG. IP3 then causes the ER to deplete intracellular calcium stores. Depletion of ER calcium stores leads to the activation of store-operated channels (SOCs) (known as capacitative calcium entry (CCE)), which is PKC-dependent. CCE then activates calcium-dependent calmodulin (Ca+2-CaM), which leads to phosphorylation of eNOS and production of NO.
